UF010 compound
organism not stated, Comparative Toxicogenomics Database, MeSH C000602704

UF010 compound results in decreased activity of protein:
- HDAC1, HDAC10, HDAC11, HDAC2, HDAC3, HDAC6, HDAC8 (PMID 25699604)
